Reaction: hydrogencarbonate [side 1] + glycolithocholate 3-sulfate [side 2] + Glutathionyl-leuc4 [side 1] = hydrogencarbonate [side 2] + glycolithocholate 3-sulfate [side 1] + Glutathionyl-leuc4 [side 2]
Mass and charge balanced. Transport between compartments.
Compounds:
- hydrogencarbonate (MNXM1094693; chebi:17544), CHO3, charge -1, SMILES [H]OC(=O)[O-]
- glycolithocholate 3-sulfate (MNXM1371797; chebi:60007), C26H41NO7S, charge -2, SMILES C[C@H](CCC(=O)NCC(=O)[O-])[C@H]1CC[C@H]2[C@@H]3CC[C@@H]4C[C@H](OS(=O)(=O)[O-])CC[C@]4(C)[C@H]3CC[C@]12C
- Glutathionyl-leuc4 (MNXM162246; biggM:HC02199)

The same reaction in each source database:
- BiGG: Bicarbonate [extracellular] + Sulfoglycolithocholate(2-) [cytosol] + Glutathionyl-leuc4 [extracellular] = Bicarbonate [cytosol] + Sulfoglycolithocholate(2-) [extracellular] + Glutathionyl-leuc4 [cytosol]

Names: Resistance-Nodulation-Cell Division (RND)
EC numbers: 2.A.60.1.14
Source identifiers: BiGG r2184
MetaNetX MNXR106081
